Signaling pathways associated with litter size in boars
Discovery of Predictive Biomarkers for Litter Size in Boar Spermatozoa. Woo-Sung Kwon, et al. Mol Cell Proteomics. 2015 May;14(5):1230-1240. PMC4424395, F6

Signaling pathways associated with litter size in boars. The schematic was developed using Pathway Studio 9.0 following a database search in PubMed. Red highlighted proteins were abundantly expressed in high-litter size spermatozoa, and blue highlighted proteins were abundantly expressed in low-litter size spermatozoa.

Automatic matches of the figure's words to Homo sapiens gene names (unchecked): MYLK, MAPK3, RAB6A, RAB2A, MAPK14, LYZL4, GAPDH, INS, P4HB, GSTM3, TPI1, IL2, EQTN, MDH2, IL4, HSPD1, NDUFAF3, TF, NDUFS2, CELF1, NDUFAF4
